Pathway: oxidative phosphorylation
Organism: Lycodon semicarinatus (Ryukyu odd-tooth snake) (Eumesodon semicarinatus)

Class: Energy metabolism

Member: Cytochrome c oxidase subunit 1, gene MT-CO1, UniProt O79548, EC 7.1.1.9
  4 Fe(II)-[cytochrome c] + O2 + 8 H(+)(in) => 4 Fe(III)-[cytochrome c] + 2 H2O + 4 H(+)(out) [RHEA:11436]
  Cofactors: heme, Cu cation
  Location: Mitochondrion inner membrane; Multi-pass membrane protein
  Function: Component of the cytochrome c oxidase, the last enzyme in the mitochondrial electron transport chain which drives oxidative phosphorylation. The respiratory chain contains 3 multisubunit complexes succinate dehydrogenase (complex II, CII), ubiquinol-cytochrome c oxidoreductase (cytochrome b-c1 complex, complex III, CIII) and cytochrome c oxidase (complex IV, CIV), that cooperate to transfer electrons derived from NADH and succinate to molecular oxygen, creating an electrochemical gradient over the inner membrane that drives transmembrane transport and the ATP synthase. Cytochrome c oxidase is the component of the respiratory chain that catalyzes the reduction of oxygen to water. Electrons originating from reduced cytochrome c in the intermembrane space (IMS) are transferred via the dinuclear copper A center (CU(A)) of subunit 2 and heme A of subunit 1 to the active site in subunit 1, a binuclear center (BNC) formed by heme A3 and copper B (CU(B)). The BNC reduces molecular oxygen to 2 water molecules using 4 electrons from cytochrome c in the IMS and 4 protons from the mitochondrial matrix.
  Evidence for the pathway: by similarity
